Organism: Homo sapiens

Regulation collected from pathway and interaction resources:
- AR (Androgen receptor) regulates transcription of [this gene product] [HTRIdb; PMID 20610535]
- FOXP3 (Forkhead box protein P3) regulates transcription of [this gene product] [HTRIdb; PMID 20554955]

Intercellular roles and location: intracellular

Target: ARHGEF26
Identifier: Q96DR7
Protein name: Rho guanine nucleotide exchange factor 26